Organism: Homo sapiens
Source: DisGeNet, disease

Members (3):
- CLCF1, CRLF1, KLHL7

Category: Crisponi syndrome